Nucleotide metabolism

Organism: Oryza sativa
Source: Plant Reactome R-OSA-5655149; GO: nucleotide metabolic process (GO:0009117)

Parent pathway: Metabolism and regulation
Sub-pathways:
- PRPP biosynthesis I
- Ureide biosynthesis

Members (sub-pathways included) (13): LOC4333020, LOC_Os11g30350, Os01g0723600, Os01g0865100, Os01g0923300, Os01g0961200, Os02g0127700, Os02g0714600, Os03g0780500, Os06g0617800, Os11g0170300, Os12g0169400, XDH